Type: complex
Organism: Homo sapiens

Curated causal relations that act on it:
YY1 (Transcriptional repressor protein YY1) increases the expression of [this complex].
  Evidence (PMID 17158804): YY1 REPO domain is necessary and sufficient for PcG transcriptional repression, Polycomb recruitment to DNA, and methylation of histone H3 on lysine 27

ASXL1 (Polycomb group protein ASXL1) up-regulates the activity of [this complex] by binding.
  Evidence (PMID 22897849; Homo sapiens, leukemia cell): These data led us to hypothesize that ASXL1 interacts with the PRC2 complex; co-immunoprecipitation studies revealed that ASXL1 associates with members of the PRC2 complex including EZH2 and SUZ12 but not with the PRC1 repressive complex. Importantly, ASXL1 downregulation resulted in loss of EZH2 recruitment to the HOXA locus indicating a role of ASXL1 in recruiting the PRC2 complex to known leukemogenic loci.

ATRX (Chromatin remodeler ATRX) up-regulates the activity of [this complex] by binding.
  Evidence (PMID 25417162; Homo sapiens): ATRX is a required specificity determinant for PRC2 targeting and function.

MAPK14 (Mitogen-activated protein kinase 14) up-regulates the activity of [this complex] by phosphorylation.
  Evidence (PMID 20887952; Cricetulus griseus, skeletal muscle satellite cell): The chromatin redistribution of PRC2 in differentiating SCs is regulated by the p38a kinase, which promotes the formation of a complex containing p38a, EZH2, and YY1, via direct phosphorylation of EZH2.

GTF2I (General transcription factor II-I) up-regulates the activity of [this complex] by relocalization.
  Evidence (PMID 17970752): We demonstrate that Suz12, a component of the polycomb repressor complex 2, is recruited to the beta-globin gene.  Our data suggest that TFII-I contributes to the recruitment of the polycomb repressor complex 2 complex to the beta-globin gene.

AEBP2 (Zinc finger protein AEBP2) is a component of [this complex].
  Evidence (PMID 23110252; Homo sapiens): The PRC2 core, conserved from Drosophila to humans, is composed of four proteins that add up to about 230 kDa (Figure 1A) (see Margueron and Reinberg, 2010 for a recent review): EED (present in different isoforms), either one of the two methyltranferases Ezh1 or Ezh2 (Ezh1/2), Suz12, and either RbAp46 or RbAp48 (RbAp46/48).

EED (Polycomb protein EED) is a component of [this complex].
  Evidence (PMID 23110252; Homo sapiens): The PRC2 core, conserved from Drosophila to humans, is composed of four proteins that add up to about 230 kDa (Figure 1A) (see Margueron and Reinberg, 2010 for a recent review): EED (present in different isoforms), either one of the two methyltranferases Ezh1 or Ezh2 (Ezh1/2), Suz12, and either RbAp46 or RbAp48 (RbAp46/48).

EZH2 (Histone-lysine N-methyltransferase EZH2) is a component of [this complex].
  Evidence (PMID 23110252; Homo sapiens): The PRC2 core, conserved from Drosophila to humans, is composed of four proteins that add up to about 230 kDa (Figure 1A) (see Margueron and Reinberg, 2010 for a recent review): EED (present in different isoforms), either one of the two methyltranferases Ezh1 or Ezh2 (Ezh1/2), Suz12, and either RbAp46 or RbAp48 (RbAp46/48).

RBBP4 (Histone-binding protein RBBP4) is a component of [this complex].
  Evidence (PMID 23110252; Homo sapiens): The PRC2 core, conserved from Drosophila to humans, is composed of four proteins that add up to about 230 kDa (Figure 1A) (see Margueron and Reinberg, 2010 for a recent review): EED (present in different isoforms), either one of the two methyltranferases Ezh1 or Ezh2 (Ezh1/2), Suz12, and either RbAp46 or RbAp48 (RbAp46/48).

SUZ12 (Polycomb protein SUZ12) is a component of [this complex].
  Evidence (PMID 23110252; Homo sapiens): The PRC2 core, conserved from Drosophila to humans, is composed of four proteins that add up to about 230 kDa (Figure 1A) (see Margueron and Reinberg, 2010 for a recent review): EED (present in different isoforms), either one of the two methyltranferases Ezh1 or Ezh2 (Ezh1/2), Suz12, and either RbAp46 or RbAp48 (RbAp46/48).

Regulated entity: Polycomb repressive complex 2
Identifier: SIGNOR-C130
Members: EED, RBBP4, SUZ12, EZH2, AEBP2